pinocembrin
Homo sapiens, Comparative Toxicogenomics Database, MeSH C016063

Pinocembrin results in decreased activity of protein:
- CYP19A1 (PMID 38403145)
- CYP1A2 (PMID 29753067)

Pinocembrin affects the activity of protein:
- CYP3A4 (PMID 29753067)

Interactions in context:
- pinocembrin inhibits the reaction [Benzo(a)pyrene results in increased expression of AHR mRNA] (PMID 33393179)
- pinocembrin inhibits the reaction [Benzo(a)pyrene results in increased expression of AHR protein] (PMID 33393179)
- pinocembrin inhibits the reaction [Benzo(a)pyrene results in increased expression of CYP1A1 mRNA] (PMID 33393179)
- pinocembrin inhibits the reaction [Benzo(a)pyrene results in increased expression of CYP1A1 protein] (PMID 33393179)
- pinocembrin promotes the reaction [Dasatinib inhibits the reaction [Benzo(a)pyrene results in increased expression of CYP1A1 protein]] (PMID 33393179)
- pinocembrin inhibits the reaction [Benzo(a)pyrene results in increased phosphorylation of H2AX protein] (PMID 33393179)
- pinocembrin inhibits the reaction [Benzo(a)pyrene results in increased phosphorylation of MAPK1 protein] (PMID 33393179)
- pinocembrin inhibits the reaction [Ethanol results in increased phosphorylation of MAPK1 protein] (PMID 18295389)
- pinocembrin promotes the reaction [Dasatinib inhibits the reaction [Benzo(a)pyrene results in increased phosphorylation of MAPK1 protein]] (PMID 33393179)
- pinocembrin inhibits the reaction [Benzo(a)pyrene results in increased phosphorylation of MAPK3 protein] (PMID 33393179)
- pinocembrin inhibits the reaction [Ethanol results in increased phosphorylation of MAPK3 protein] (PMID 18295389)
- pinocembrin promotes the reaction [Dasatinib inhibits the reaction [Benzo(a)pyrene results in increased phosphorylation of MAPK3 protein]] (PMID 33393179)
- pinocembrin inhibits the reaction [Benzo(a)pyrene results in increased phosphorylation of SRC protein] (PMID 33393179)
- pinocembrin promotes the reaction [Dasatinib inhibits the reaction [Benzo(a)pyrene results in increased phosphorylation of SRC protein]] (PMID 33393179)
- SULT1A1 protein results in increased sulfation of pinocembrin (PMID 11181495)
- SULT1A3 protein results in increased sulfation of pinocembrin (PMID 11181495)
- pinocembrin inhibits the reaction [Ethanol results in increased activity of TGM2 protein] (PMID 18295389)
- pinocembrin inhibits the reaction [Ethanol results in increased expression of TGM2 mRNA] (PMID 18295389)
- pinocembrin inhibits the reaction [Benzo(a)pyrene results in increased expression of TP53BP1 protein] (PMID 33393179)

Effects on cell and tissue processes:
- pinocembrin inhibits the reaction [[Benzo(a)pyrene results in increased cellular response to DNA damage stimulus] which results in increased abundance of benzo(a)pyrene-7,8-dihydrodiol-9,10-epoxide-DNA], in Lung, Epithelial Cells, Cell Line (PMID 33393179)
